Sh2b1 (SH2B adaptor protein 1)
Rattus norvegicus, PhosphoSitePlus regulatory sites

Protein type: Adaptor/scaffold
UniProt: Q62985

Modified sites with a known effect (4):
- S161 phosphorylation: SLRSVGRsVRGSVRG | function: intracellular localization | process: cell motility, induced | note: disrupt localization at the plasma membrane.; macrophage migration | PMID 23444381
- S165 phosphorylation: VGRSVRGsVRGILQW | function: intracellular localization | process: cell motility, induced | note: disrupt localization at the plasma membrane.; macrophage migration | PMID 23444381
- Y439 phosphorylation: DRLSQGAyGGLSDRP | process: cell motility, induced; cytoskeletal reorganization | note: membrane ruffling; macrophage migration | PMID 12551917; 23444381
- Y494 phosphorylation: VHPLSTPyPPLDTPE | process: cell motility, induced; cytoskeletal reorganization | note: membrane ruffling; macrophage migration | PMID 12551917; 23444381
